Iapp (MGI:MGI:96382)
GO-CAM causal activity model. Organism: Mus musculus.

Annotated activities:
- Iapp acts causally upstream of or within sensory perception of pain [mutant phenotype: PMID 9838101]
- Iapp acts causally upstream of or within negative regulation of bone resorption [mutant phenotype: PMID 14970190]
- Iapp acts causally upstream of or within negative regulation of cell differentiation (occurs in bone marrow) [mutant phenotype: PMID 14970190]
- Iapp acts causally upstream of or within negative regulation of cell differentiation (occurs in spleen) [genetic interaction: PMID 14970190]
Other statements:
- Iapp (located in extracellular region) [direct assay: PMID 17693256]
- Iapp (located in neuronal cell body (part of sensory neuron; part of dorsal root ganglion)) [direct assay: PMID 9838101]
- Iapp (located in neuronal cell body (part of spinal cord dorsal horn; part of sensory neuron)) [direct assay: PMID 9838101]